ZFP91: innate immunity interactions
Curated in InnateDB. Organism: Homo sapiens.

RNF2 (RING1B) physically associates with ZFP91 (physical association). anti bait coimmunoprecipitation, epithelial cell, prostate gland, PMID 24457600